# CHRM5
Organism: Homo sapiens
Identifier: P08912
Protein name: Muscarinic acetylcholine receptor M5

Regulation collected from pathway and interaction resources:
1. CHAT+SLC10A4 complex acts on CHRM5 [CellChatDB, CellPhoneDB; PMID 25176177, 33674322]
2. CHAT+SLC18A3 complex acts on CHRM5 [CellChatDB, CellPhoneDB; PMID 25176177, 33674322]
3. CHAT+SLC5A7 complex acts on CHRM5 [CellChatDB, CellPhoneDB; PMID 25176177, 33674322]
4. Signalling regulators without a cited paper, each activates CHRM5: CHAT [HPMR, Wang]
5. Signalling regulators without a cited paper, each acts on CHRM5: CHAT [CellPhoneDB]
6. AR (Androgen receptor) induces transcription of CHRM5 [ExTRI, HTRIdb; PMID 11884637, 20610535]
7. 187 acts on CHRM5 [Guide2Pharma; PMID 12235229]
8. Binding partners, no direction known: GPRASP1 [HPRD, InnateDB; PMID 15452121]

Intercellular roles and location: cell surface, extracellular, plasma membrane, plasma membrane transmembrane, receptor, transmembrane